# naked cuticle
KEGG ortholog K03213
Symbol: NKD

## Pathways
* Wnt signaling pathway (map04310)
* Hippo signaling pathway (map04390)

## Functional classification
* KEGG Orthology (KO) > Brite Hierarchies > Protein families: signaling and cellular processes > Domain-containing proteins not elsewhere classified
* Domain-containing proteins not elsewhere classified > EF-hand domain-containing proteins > Other EF-hand domain-containing proteins

## Genes in model organisms
* Homo sapiens (human): NKD1, NKD2
* Mus musculus (house mouse): Nkd2, Nkd1
* Drosophila melanogaster (fruit fly): nkd
* Rattus norvegicus (rat): Nkd2, Nkd1
* Danio rerio (zebrafish): nkd1, nkd2b

## References
* Zeng W et al. naked cuticle encodes an inducible antagonist of Wnt signalling. Nature 403:789-95 (2000) doi:10.1038/35001615
* Yan D et al. Cell autonomous regulation of multiple Dishevelled-dependent pathways by mammalian Nkd. Proc Natl Acad Sci U S A 98:3802-7 (2001) doi:10.1073/pnas.071041898
